Reaction: 2-Methylpropanoyl-CoA + Electron-transferring flavoprotein <-> 2-Methylprop-2-enoyl-CoA + Reduced electron-transferring flavoprotein (SABIO-RK)

Solanum tuberosum: isovaleryl-CoA dehydrogenase (EC 1.3.8.4), IVD (Q9FS87). Source: Purification, characterization and cloning of isovaleryl-CoA dehydrogenase from higher plant mitochondria (PMID 11231285).
  - 2-Methylpropanoyl-CoA + Electron-transferring flavoprotein => Reduced electron-transferring flavoprotein + 2-Methylprop-2-enoyl-CoA; tissue tuber; rate law Michaelis-Menten; pH 8, 30 °C; Km(2-Methylpropanoyl-CoA) 0.00079 M, Vmax/Km(2-Methylpropanoyl-CoA) 0.03167 l g^-1 s^-1, Vmax 2.5e-05 mol s^-1 g^-1, concentration(2-Methylpropanoyl-CoA) 4e-06 to 0.0001 M